# Droperidol Predicted Metabolism Pathway (SMP0174702)

Organism: Homo sapiens
Category: Metabolite Pathway / Metabolic

## Summary
Metabolites of Droperidol are predicted with biotransformer.

## Proteins
Cytochrome P450 3A4 (CYP3A4, P08684)

## Compounds and other labels in the diagram
Droperidol; Liver

## References
PMID 35536252, PMID 11181494, PMID 3460094, PMID 3267210